A lipid-related gene of Mus musculus (LIPID MAPS Proteome Database).

EC Number: 3.1.1.-
Function: Plays a highly specific role in the last step of keratinocyte differentiation. May have an essential function in lipid metabolism of the most differentiated epidermal layers (By similarity). {ECO:0000250}.
Similarity: Belongs to the AB hydrolase superfamily. Lipase family. {ECO:0000305}.
Subcellular Location: Secreted {ECO:0000305}.
GO function: hydrolase activity, acting on ester bonds (IEA)
GO process: lipid catabolic process (IEA)
GO component: extracellular region (IEA)
Domains: Alpha/Beta hydrolase fold; Alpha/beta hydrolase fold-1; Lipase, eukaryotic; Partial AB-hydrolase lipase domain

Name of this entry: Lipn, lipase, family member N (Mus musculus).